Regulator: ZNF382 (zinc finger protein 382)
Species: Homo sapiens
Database: CollecTRI2
Regulator class: DNA-binding transcription factor
Content: signed links from curated resources and from text mining of abstracts (ExTRI2); counts in brackets are statements of an increase or a decrease

Activated targets (1):
- CDH1 (cadherin 1): ExTRI2; PMID 29956735

Repressed targets (28):
- JAG1 (jagged canonical Notch ligand 1): ExTRI2; PMID 29956735
- MMP11 (matrix metallopeptidase 11): ExTRI2; PMID 29956735
- POU5F1 (POU class 5 homeobox 1): ExTRI2; PMID 29956735
- NANOG (Nanog homeobox): ExTRI2; PMID 29956735
- STAT3 (signal transducer and activator of transcription 3): ExTRI2, TRRUST (0 up, 2 down); PMID 20682794
- FZD1 (frizzled class receptor 1): ExTRI2 (0 up, 2 down); PMID 30804458, 29760376
- MMP2 (matrix metallopeptidase 2): ExTRI2; PMID 29956735
- HES1 (hes family bHLH transcription factor 1): ExTRI2; PMID 29956735
- IKBKE (inhibitor of nuclear factor kappa B kinase subunit epsilon): ExTRI2, TRRUST (0 up, 2 down); PMID 20682794
- FOS (Fos proto-oncogene, AP-1 transcription factor subunit): ExTRI2; PMID 30804458
- JUN (Jun proto-oncogene, AP-1 transcription factor subunit): ExTRI2, TRRUST (0 up, 2 down); PMID 20682794, 30804458
- SOX2 (SRY-box transcription factor 2): ExTRI2; PMID 29956735
- MITF (melanocyte inducing transcription factor): ExTRI2, TRRUST (0 up, 2 down); PMID 20682794
- SNAI1 (snail family transcriptional repressor 1): ExTRI2; PMID 29956735
- NOTCH2 (notch receptor 2): ExTRI2; PMID 29956735
- CXCL13 (C-X-C motif chemokine ligand 13): ExTRI2 (0 up, 5 down); PMID 34762123
- NOTCH3 (notch receptor 3): ExTRI2; PMID 29956735
- CDK6 (cyclin dependent kinase 6): ExTRI2, TRRUST (0 up, 2 down); PMID 20682794
- MYC (MYC proto-oncogene, bHLH transcription factor): ExTRI2, TRRUST (0 up, 2 down); PMID 20682794
- HMGA2 (high mobility group AT-hook 2): ExTRI2, TRRUST, DoRothEA_A (0 up, 3 down); PMID 20682794
- NOTCH4 (notch receptor 4): ExTRI2; PMID 29956735
- ID1 (inhibitor of DNA binding 1): ExTRI2, TRRUST (0 up, 2 down); PMID 20682794, 21876767
- NFKB1 (nuclear factor kappa B subunit 1): TRRUST; PMID 20682794
- DVL2 (dishevelled segment polarity protein 2): ExTRI2 (0 up, 2 down); PMID 30804458, 29760376
- STAT5B (signal transducer and activator of transcription 5B): ExTRI2, TRRUST (0 up, 2 down); PMID 20682794
- NOTCH1 (notch receptor 1): ExTRI2; PMID 29956735
- TWIST1 (twist family bHLH transcription factor 1): ExTRI2; PMID 29956735
- VIM (vimentin): ExTRI2; PMID 29956735
